Organism: Homo sapiens
Source: HGNC, mainclass

Members (4):
TEAD1, TEAD2, TEAD3, TEAD4

Category: TEA domain transcription factors